VMA21 Deficiency: A Case of Myocyte Indigestion
VMA21 Deficiency: A Case of Myocyte Indigestion. Michio Hirano, et al. Cell. 2009 Apr 17;137(2):213-215. PMC2731491, F1

(A) The chaperone VMA21 (red circle) binds to the c′ subunit of the vacuolar-ATPase (V-ATPase; dark green) in the endoplasmic reticulum and initiates assembly of the proton-translocator domain (V0; pale green) (). VMA21 chaperones V0 in COPII vesicles to the endoplasmic reticulum Golgi intermediate complex (ERGIC). VMA21 is not present in the Golgi apparatus, but it is here that V-ATPase assembly is completed by addition of the ATP-hydrolytic domain (V1; turquoise). Proton pumping by the V-ATPase is critical for regulating the pH of lysosomes. Fusion of lysosomes with autophagosomes generates autolysosomes that degrade target proteins and organelles.(B) In the disease X-linked myopathy with excessive autophagy (XMEA), deficiency of VMA21 leads to failure of V0 assembly, reduced levels of V-ATPase, and a decrease in lysosomal pH that impairs lysosomal and autophagic digestion of cellular proteins and organelles. Decreased protein degradation in XMEA may lower intracellular levels of amino acids that modulate the mTOR signaling pathway, which, in turn, upregulates macroautophagy. This leads to excessive accumulation of autophagosomes, autolysosomes, and autophagic vacuoles and a muscle-specific disease phenotype.
